Rhodes2019 - Immune-Mediated theory of Metastasis (BioModels BIOMD0000000926)

Organism: Homo sapiens
Publication: doi:10.1101/565531
Annotated as: GO:0006955, NCIT:C17997, EFO:0000311, NCIT:C19151

  Abstract: Accumulating experimental and clinical evidence suggest that the immune response to cancer is not exclusively anti-tumor. Indeed, the pro-tumor roles of the immune system - as suppliers of growth and pro-angiogenic factors or defenses against cytotoxic immune attacks, for example - have been long appreciated, but relatively few theoretical works have considered their effects. Inspired by the recently proposed "immune-mediated" theory of metastasis, we develop a mathematical model for tumor-immune interactions at two anatomically distant sites, which includes both anti- and pro-tumor immune effects, and the experimentally observed tumor-induced phenotypic plasticity of immune cells (tumor "education" of the immune cells). Upon confrontation of our model to experimental data, we use it to evaluate the implications of the immune-mediated theory of metastasis. We find that tumor education of immune cells may explain the relatively poor performance of immunotherapies, and that many metastatic phenomena, including metastatic blow-up, dormancy, and metastasis to sites of injury, can be explained by the immune-mediated theory of metastasis. Our results suggest that further work is warranted to fully elucidate the pro-tumor effects of the immune system in metastatic cancer.  

Compartments: compartment (size 1)

Species
- Tumor Cell(u_1): symbol Tumor_Cell_u_1; initial 1; EFO:0000311; BTO:0006256
- TE immune Cell(y_1): symbol TE_immune_Cell_y_1; initial 0.001; EFO:0000311
- CT immune Cell(x_1): symbol CT_immune_Cell_x_1; initial 1.69492e+06; NCIT:C12543; EFO:0000311
- Tumor Cell(u_2): symbol Tumor_Cell_u_2; initial 1e-12; BTO:0006256; NCIT:C4968
- CT immune Cell(x_2): symbol CT_immune_Cell_x_2; initial 1.69492e+06; NCIT:C4968; NCIT:C12543
- TE immune Cell(y_2): symbol TE_immune_Cell_y_2; initial 1e-10; NCIT:C4968
- Necrotic Cell(v_1): symbol Necrotic_Cell_v_1; initial 1; EFO:0000311; NCIT:C36123
- Necrotic Cell(v_2): symbol Necrotic_Cell_v_2; initial 1e-16; NCIT:C36123; NCIT:C4968

Reactions
1. Tumor Cell(u1) growth: (nothing) => Tumor Cell(u_1)
   rate = compartment * Function_for_Tumor_Cell_u1__growth(gamma_1, g_1, Tumor_Cell_u_1)
   NCIT:C12543
2. Tumor Cell(u2) growth: (nothing) => Tumor Cell(u_2)
   rate = compartment * Function_for_Tumor_Cell_u2__growth(gamma_2, g_2, Tumor_Cell_u_2)
   NCIT:C12543
3. Tumor Cell(u1) death: Tumor Cell(u_1) => (nothing)
   rate = compartment * Function_for_Tumor_Cell_u1__death(sigma_1, Tumor_Cell_u_1)
   NCIT:C12543
4. Tumor Cell(u2) death: Tumor Cell(u_2) => (nothing)
   rate = compartment * Function_for_Tumor_Cell_u2__death(sigma_2, Tumor_Cell_u_2)
   NCIT:C12543
5. Necrotic Cell(v1) rise: (nothing) => Necrotic Cell(v_1)
   modifier: Tumor Cell(u_1)
   rate = compartment * Function_for_Necrotic_cell_v1__rise(theta_1, sigma_1, Tumor_Cell_u_1)
   NCIT:C12543
6. Necrotic Cell(v2) rise: (nothing) => Necrotic Cell(v_2)
   modifier: Tumor Cell(u_2)
   rate = compartment * Function_for_Necrotic_cell_v2__rise(theta_2, sigma_2, Tumor_Cell_u_2)
   NCIT:C12543
7. Tumor Cell(u1) Shedding: Tumor Cell(u_1) => (nothing)
   rate = compartment * Function_for_Tumor_Cell_u1__Shedding(s_1, Tumor_Cell_u_1)
   NCIT:C12543
8. Tumor Cell(u2) Metastatic: (nothing) => Tumor Cell(u_2)
   modifier: Tumor Cell(u_1)
   rate = compartment * Function_for_Tumor_Cell_u2__Metastatic(s_1, Tumor_Cell_u_1, est)
   NCIT:C19151, NCIT:C12543
9. Necrotic Cell(v1) lysis: Necrotic Cell(v_1) => (nothing)
   rate = compartment * Function_for_Necrotic_cell_v1__lysis(myu_1, Necrotic_Cell_v_1)
   NCIT:C12543
10. Necrotic Cell(v2) lysis: Necrotic Cell(v_2) => (nothing)
   rate = compartment * Function_for_Necrotic_cell_v2__lysis(myu_2, Necrotic_Cell_v_2)
   NCIT:C12543
11. CT immune Cell(x1) natural influx: (nothing) => CT immune Cell(x_1)
   rate = compartment * Function_for_CT_immune_Cell_x1__natural_influx(alpha_1)
   NCIT:C12543
12. CT immune Cell(x2) natural influx: (nothing) => CT immune Cell(x_2)
   rate = compartment * Function_for_CT_immune_Cell_x2__natural_influx(alpha_2)
   NCIT:C12543
13. CT immune Cell(x1) response: (nothing) => CT immune Cell(x_1)
   rate = compartment * Function_for_CT_immune_Cell_x1__response(lambda_1, CT_immune_Cell_x_1)
   NCIT:C12543
14. CT immune Cell(x2) response: (nothing) => CT immune Cell(x_2)
   rate = compartment * Function_for_CT_immune_Cell_x2__response(lambda_2, CT_immune_Cell_x_2)
   NCIT:C12543
15. CT immune Cell(x1) death: CT immune Cell(x_1) => (nothing)
   rate = compartment * Function_for_CT_immune_Cell_x1__death(omega_1, CT_immune_Cell_x_1)
   NCIT:C12543, GO:0008219
16. CT immune Cell(x2) death: CT immune Cell(x_2) => (nothing)
   rate = compartment * Function_for_CT_immune_Cell_x2__death(omega_2, CT_immune_Cell_x_2)
   GO:0008219, NCIT:C12543
17. CT immune Cell(x1) killed: CT immune Cell(x_1) => (nothing)
   modifier: Tumor Cell(u_1) (raises the rate)
   rate = compartment * Function_for_CT_immune_Cell_x1__killed(rho_1, Tumor_Cell_u_1, CT_immune_Cell_x_1)
   GO:0001906, NCIT:C12543
18. CT immune Cell(x2) killed: CT immune Cell(x_2) => (nothing)
   modifier: Tumor Cell(u_2) (raises the rate)
   rate = compartment * Function_for_CT_immune_Cell_x2__killed(rho_2, Tumor_Cell_u_2, CT_immune_Cell_x_2)
   GO:0001906, NCIT:C12543
19. CT immune Cell(x1) transition: CT immune Cell(x_1) => TE immune Cell(y_1)
   rate = compartment * Function_for_CT_immune_Cell_x1__transition(ed_1, CT_immune_Cell_x_1)
   NCIT:C12543
20. CT immune Cell(x2) transition: CT immune Cell(x_2) => TE immune Cell(y_2)
   rate = compartment * Function_for_CT_immune_Cell_x2__transition(ed_2, CT_immune_Cell_x_2)
   NCIT:C12543
21. TE immune Cell(y1) natural death: TE immune Cell(y_1) => (nothing)
   rate = compartment * Function_for_TE_immune_Cell_y1__natural_death(tau_1, TE_immune_Cell_y_1)
   NCIT:C12543
22. TE immune Cell(y2) natural death: TE immune Cell(y_2) => (nothing)
   modifier: TE immune Cell(y_1)
   rate = compartment * Function_for_TE_immune_Cell_y2__natural_death(tau_2, TE_immune_Cell_y_2)
   NCIT:C12543
23. TE immune Cell(y1) loss in circulatory: TE immune Cell(y_1) => (nothing)
   rate = compartment * Function_for_TE_immune_Cell_y1__loss_in_circulatory(tilde_s_1, TE_immune_Cell_y_1)
   NCIT:C12543
24. TE immune Cell(y2) supplement: (nothing) => TE immune Cell(y_2)
   modifier: TE immune Cell(y_1) (raises the rate)
   rate = compartment * Function_for_TE_immune_Cell_y2__Supplement(p, tilde_s_1, TE_immune_Cell_y_1)
   NCIT:C12543
25. TE immune Cell(y1) recruitment: (nothing) => TE immune Cell(y_1)
   rate = compartment * Function_for_TE_immune_Cell_y1__recruitment(f_1, TE_immune_Cell_y_1)
   NCIT:C12543
26. TE immune Cell(y2) recruitment: (nothing) => TE immune Cell(y_2)
   rate = compartment * Function_for_TE_immune_Cell_y2__recruitment(f_2, TE_immune_Cell_y_2)
   NCIT:C12543

Rules and equations
- gamma_1 = (tanh((TE_immune_Cell_y_1 - (low_1 + up_1) / 2) * 6 / (up_1 - low_1)) - tanh((low_1 + up_1) * (-3) / (up_1 - low_1))) * max_1 / 2 + 1
- g_1 = r_1 * (1 - Tumor_Cell_u_1 / K_1)
- g_2 = r_2 * (1 - Tumor_Cell_u_2 / K_2)
- sigma_1 = ((tanh(6 * (CT_immune_Cell_x_1 - (upC_1 + lowC_1) / 2) / (upC_1 - lowC_1)) - tanh((-3) * (upC_1 + lowC_1) / (upC_1 - lowC_1))) * maxC_1 / 2 + minC_1) * (1 - tanh(6 * (TE_immune_Cell_y_1 - (upD_1 + lowD_1) / 2) / (upD_1 - lowD_1))) / (1 - tanh((-3) * (upD_1 + lowD_1) / (upD_1 - lowD_1)))
- e_x2_0_maxct_lowesstct_upestct = max_CT * (1 - tanh(6 * (CT_immune_Cell_x_2 - (upEst_CT + lowEst_CT) / 2) / (upEst_CT - lowEst_CT))) / (1 - tanh((-3) * (upEst_CT + lowEst_CT) / (upEst_CT - lowEst_CT)))
- v_y2_minestte_maxestte_lowestte_upestte = (tanh(6 * (TE_immune_Cell_y_2 - (upEst_TE + lowEst_TE) / 2) / (upEst_TE - lowEst_TE)) - tanh((-3) * (upEst_TE + lowEst_TE) / (upEst_TE - lowEst_TE))) * maxEst_TE / 2 + minEst_TE
- v_v2_minv_maxv_lowv_upv = (tanh(6 * (Necrotic_Cell_v_2 - (up_v + low_v) / 2) / (up_v - low_v)) - tanh((-3) * (up_v + low_v) / (up_v - low_v))) * max_v / 2 + min_v
- sigma_2 = ((tanh(6 * (CT_immune_Cell_x_2 - (upC_2 + lowC_2) / 2) / (upC_2 - lowC_2)) - tanh((-3) * (upC_2 + lowC_2) / (upC_2 - lowC_2))) * maxC_2 / 2 + minC_2) * (1 - tanh(6 * (TE_immune_Cell_y_2 - (upD_2 + lowD_2) / 2) / (upD_2 - lowD_2))) / (1 - tanh((-3) * (upD_2 + lowD_2) / (upD_2 - lowD_2)))
- gamma_2 = (tanh((TE_immune_Cell_y_2 - (low_2 + up_2) / 2) * 6 / (up_2 - low_2)) - tanh((-3) * (up_2 + low_2) / (up_2 - low_2))) * max_2 / 2 + 1
- ed_1 = chi_1 * Tumor_Cell_u_1
- est = e_x2_0_maxct_lowesstct_upestct * v_v2_minv_maxv_lowv_upv * v_y2_minestte_maxestte_lowestte_upestte
- lambda_1 = a_11 * Tumor_Cell_u_1 / (b_11 + Tumor_Cell_u_1) + a_21 * Necrotic_Cell_v_1 / (b_21 + Necrotic_Cell_v_1)
- lambda_2 = a_12 * Tumor_Cell_u_2 / (b_12 + Tumor_Cell_u_2) + a_22 * Necrotic_Cell_v_2 / (b_22 + Necrotic_Cell_v_2)
- ed_2 = chi_2 * Tumor_Cell_u_2
- f_1 = a_31 * Tumor_Cell_u_1 / (b_31 + Tumor_Cell_u_1)
- f_2 = a_32 * Tumor_Cell_u_2 / (b_32 + Tumor_Cell_u_2)

Functions
- Function_for_CT_immune_Cell_x2__natural_influx(alpha_2) = alpha_2
- Function_for_CT_immune_Cell_x1__death(omega_1, x_1) = omega_1 * x_1
- Function_for_Necrotic_cell_v1__lysis(myu_1, v_1) = myu_1 * v_1
- Function_for_CT_immune_Cell_x2__response(lambda_2, x_2) = lambda_2 * x_2
- Function_for_Tumor_Cell_u1__death(sigma_1, u_1) = sigma_1 * u_1
- Function_for_Tumor_Cell_u2__death(sigma_2, u_2) = sigma_2 * u_2
- Function_for_Tumor_Cell_u2__Metastatic(s_1, u_1, est) = s_1 * u_1 * est
- Function_for_Tumor_Cell_u1__growth(gamma_1, g_1, u_1) = gamma_1 * g_1 * u_1
- Function_for_Tumor_Cell_u2__growth(gamma_2, g_2, u_2) = gamma_2 * g_2 * u_2
- Function_for_Necrotic_cell_v1__rise(theta_1, sigma_1, u_1) = theta_1 * sigma_1 * u_1
- Function_for_Tumor_Cell_u1__Shedding(s_1, u_1) = s_1 * u_1
- Function_for_Necrotic_cell_v2__rise(theta_2, sigma_2, u_2) = theta_2 * sigma_2 * u_2
- Function_for_Necrotic_cell_v2__lysis(myu_2, v_2) = myu_2 * v_2
- Function_for_CT_immune_Cell_x1__natural_influx(alpha_1) = alpha_1
- Function_for_CT_immune_Cell_x1__response(lambda_1, x_1) = lambda_1 * x_1
- Function_for_CT_immune_Cell_x2__death(omega_2, x_2) = omega_2 * x_2
- Function_for_CT_immune_Cell_x1__transition(ed_1, x_1) = ed_1 * x_1
- Function_for_TE_immune_Cell_y2__natural_death(tau_2, y_2) = tau_2 * y_2
- Function_for_CT_immune_Cell_x2__killed(rho_2, u_2, x_2) = rho_2 * u_2 * x_2
- Function_for_CT_immune_Cell_x2__transition(ed_2, x_2) = ed_2 * x_2
- Function_for_TE_immune_Cell_y1__loss_in_circulatory(tilde_s_1, y_1) = tilde_s_1 * y_1
- Function_for_TE_immune_Cell_y2__Supplement(p, tilde_s_1, y_1) = p * tilde_s_1 * y_1
- Function_for_TE_immune_Cell_y1__recruitment(f_1, y_1) = f_1 * y_1
- Function_for_TE_immune_Cell_y2__recruitment(f_2, y_2) = f_2 * y_2
- Function_for_TE_immune_Cell_y1__natural_death(tau_1, y_1) = tau_1 * y_1
- Function_for_CT_immune_Cell_x1__killed(rho_1, u_1, x_1) = rho_1 * u_1 * x_1

Parameters
r_1 = 0.38; K_1 = 5.3196e+08 1; r_2 = 0.38; K_2 = 5.3196e+08 1; minC_1 = 0.2; maxC_1 = 0.1; upC_1 = 1.1017e+06; lowC_1 = 254237 1; minC_2 = 0.2; maxC_2 = 0.1; upC_2 = 1.1017e+06; lowC_2 = 254237 1
max_1 = 0.5; max_2 = 0.5; low_1 = 25424 1; low_2 = 25424 1; up_1 = 110169; up_2 = 110169; upD_1 = 110169; upD_2 = 110169; lowD_1 = 25424 1; lowD_2 = 25424 1; theta_1 = 65.67; theta_2 = 65.67
s_1 = 0.01; min_v = 0.001; max_v = 0.999; low_v = 2.66e+07 1; up_v = 2.93e+08; max_CT = 100; lowEst_CT = 254237 1; upEst_CT = 1.1017e+06; minEst_TE = 0.001; maxEst_TE = 0.002; lowEst_TE = 25424 1; upEst_TE = 110169
myu_1 = 0.01; myu_2 = 0.05; alpha_1 = 1e+06 1/d; alpha_2 = 1e+06 1/d; a_11 = 0.524 1/d; a_12 = 0.524 1/d; a_21 = 0.786 1/d; a_22 = 0.786 1/d; b_11 = 161000 1; b_12 = 161000 1; b_21 = 161000 1; b_22 = 161000 1
a_31 = 0.04 1/d; a_32 = 0.04 1/d; b_31 = 160000 1; b_32 = 160000 1; omega_1 = 0.59; omega_2 = 0.59; rho_1 = 0.001; rho_2 = 0.01; chi_1 = 5e-05 1/d; chi_2 = 5e-05 1/d; tau_1 = 0.05 1/d; tau_2 = 0.05 1/d
tilde_s_1 = 0.05 1/d; p = 0.0001

Initial assignments
- CT_immune_Cell_x_1 = alpha_1 / omega_1
- CT_immune_Cell_x_2 = alpha_2 / omega_2